6-hydroxytaxol
Homo sapiens, Comparative Toxicogenomics Database, MeSH C086219

Interactions in context:
- CYP2C8 protein results in increased chemical synthesis of 6-hydroxytaxol (PMID 12401345)

Effects on cell and tissue processes:
- [[Carbon Monoxide results in decreased xenobiotic catabolic process] which results in decreased hydroxylation of Paclitaxel] which results in decreased chemical synthesis of 6-hydroxytaxol, in Liver, Microsomes (PMID 7908050)
- [[Ethinyl Estradiol results in decreased xenobiotic catabolic process] which results in decreased hydroxylation of Paclitaxel] which results in decreased chemical synthesis of 6-hydroxytaxol, in Liver, Microsomes (PMID 7908050)
- [[Midazolam results in decreased xenobiotic catabolic process] which results in decreased hydroxylation of Paclitaxel] which results in decreased chemical synthesis of 6-hydroxytaxol, in Liver, Microsomes (PMID 7908050)
- [[Piperonyl Butoxide results in decreased xenobiotic catabolic process] which results in decreased hydroxylation of Paclitaxel] which results in decreased chemical synthesis of 6-hydroxytaxol, in Liver, Microsomes (PMID 7908050)
- [[Quercetin results in decreased xenobiotic catabolic process] which results in decreased hydroxylation of Paclitaxel] which results in decreased chemical synthesis of 6-hydroxytaxol, in Liver, Microsomes (PMID 7908050)
- [[Testosterone results in decreased xenobiotic catabolic process] which results in decreased hydroxylation of Paclitaxel] which results in decreased chemical synthesis of 6-hydroxytaxol, in Liver, Microsomes (PMID 7908050)
- [[Verapamil results in decreased xenobiotic catabolic process] which results in decreased hydroxylation of Paclitaxel] which results in decreased chemical synthesis of 6-hydroxytaxol, in Liver, Microsomes (PMID 7908050)
- [Ketoconazole results in decreased xenobiotic metabolic process] which results in decreased chemical synthesis of 6-hydroxytaxol, in Intestine, Large, Microsomes (PMID 12237780)
